Regulated entity: MOS
Type: protein
Organism: Homo sapiens
Identifier: P00540
Protein name: Proto-oncogene serine/threonine-protein kinase mos

Curated causal relations that act on it:
1. PKA (protein family: PRKACA, PRKACG, PRKACB) down-regulates the activity of MOS by phosphorylation at Ser73 (LGAGGFGsVYKATYR).
  Evidence (PMID 8622681; Homo sapiens): The purified PKA catalytic subunit was able to phosphorylate recombinant p37v-mos in vitro, suggesting that the mechanism of in vivo inhibition of v-Mos kinase involves direct phosphorylation by PKA.